sulfolactate degradation III

Organisms with evidence: Roseovarius nubinhibens ISM, Methanocaldococcus jannaschii, Methanosarcina acetivorans, Ruegeria pomeroyi DSS-3
Source: MetaCyc

Identifier: PWY-6638
Pathway class: Sulfolactate Degradation
Part of: superpathway of sulfolactate degradation
Linked pathways: pyruvate -> pyruvate decarboxylation to acetyl CoA I
Expected taxonomic range: Bacteria

Reaction steps:
1. 3-sulfolactate + an oxidized unknown electron carrier => 3-sulfopyruvate + a reduced unknown electron carrier (EC 1.1.1.-; RXN-11738)
   enzyme: sulfolactate dehydrogenase [Roseovarius nubinhibens], encoded by slcD (A3SN06); cofactors: FMN
2. 3-sulfopyruvate + L-glutamate <=> L-cysteate + 2-oxoglutarate (EC 2.6.1.1; RXN-11737)
   enzyme: cysteate aminotransferase [Methanocaldococcus jannaschii], encoded by serC (MJ0959)
   enzyme: L-cysteate aminotransferase, gene not recorded
   enzyme: cysteate aminotransferase [Methanosarcina acetivorans], encoded by serC (MA_2304); cofactors: pyridoxal 5'-phosphate
3. L-cysteate + H2O => sulfite + pyruvate + ammonium + H+ (EC 4.4.1.25; 4.4.1.25-RXN)
   enzyme: L-cysteate sulfo-lyase [Roseovarius nubinhibens], encoded by cuyA (ISM_09626)
   enzyme: L-cysteate sulfo-lyase [Ruegeria pomeroyi], encoded by cuyA (SPOA0158); cofactors: pyridoxal 5'-phosphate

Genes (3): slcD, serC, cuyA
